MNXR200850: reaction in the MetaNetX namespace

Reaction: S-adenosyl-L-homocysteine (MNXM1102167) + chermesin D methyl ester (MNXM1128840) = chermesin D (MNXM1119499) + S-adenosyl-L-methionine (MNXM1363767)
Mass and charge balanced.
Compounds:
- S-adenosyl-L-homocysteine (MNXM1102167; chebi:57856), C14H20N6O5S, charge 0, SMILES NC1=NC=NC2=C1N=CN2[C@@H]1O[C@H](CSCC[C@H]([NH3+])C(=O)[O-])[C@@H](O)[C@H]1O
- chermesin D methyl ester (MNXM1128840; chebi:167691), C26H36O5, charge 0, SMILES COC(=O)C1=C(C)[C@@]2(C)C[C@]3(OC2=C(C)C1=O)[C@@H](C)CC[C@H]1C(C)(C)C(=O)CC[C@@]13C
- chermesin D (MNXM1119499; chebi:156464), C25H33O5, charge -1, SMILES CC1=C2O[C@@]3(C[C@]2(C)C(C)=C(C(=O)[O-])C1=O)[C@@H](C)CC[C@H]1C(C)(C)C(=O)CC[C@@]13C
- S-adenosyl-L-methionine (MNXM1363767; chebi:59789), C15H23N6O5S, charge 1, SMILES C[S+](CC[C@H]([NH3+])C(=O)[O-])C[C@H]1O[C@@H](N2C=NC3=C2N=CN=C3N)[C@H](O)[C@@H]1O

The same reaction in each source database:
- Rhea 67056: chermesin D + S-adenosyl-L-methionine = chermesin D methyl ester + S-adenosyl-L-homocysteine
